4-(Hydroxylamino)-N,N-dimethylaniline (cpd20929) in ModelSEED biochemistry

formula C8H12N2O, charge 0, mass 152.0; SMILES CN(C)c1ccc(NO)cc1; InChIKey OQCYOHPVXHQWSI-UHFFFAOYSA-N

Synonyms: 4-(Dimethylamino)-N-hydroxyaniline; 4-(N,N-dimethylamino)phenylhydroxylamine; 4-(hydroxylamino)-N,N'-dimethylaniline; N,N'-dimethyl-4-hydroxylaminoaniline; N'-hydroxy-4-N,N-dimethylbenzene-1,4-diamine; p-N,N-dimethylaminophenylhydroxylamine

KEGG C19681; MetaCyc CPD-12425; ChEBI 59991

Formed in:
- Ethanol + N,N-Dimethyl-4-nitrosoaniline <=> Acetaldehyde + 4-(Hydroxylamino)-N,N-dimethylaniline (rxn16396, EC 1.1.99.36)
- Methanol + N,N-Dimethyl-4-nitrosoaniline <=> Formaldehyde + 4-(Hydroxylamino)-N,N-dimethylaniline (rxn16397, EC 1.1.99.37)
- 1-Alcohol + N,N-Dimethyl-4-nitrosoaniline <=> 4-(Hydroxylamino)-N,N-dimethylaniline + an_aldehyde (rxn52548)